Pathway figure: Differential regulation of neurotrophin signaling pathway genes
Paper: Evidence for functional interactions between the placenta and brain in pregnant mice. Susanta K. Behura, et al. FASEB J. 2019 Mar;33(3):4261-4272. PMC6404589, F5
Candidate Mus musculus genes, from OCR of the figure and alias matching: Crk, Frs2, Grb2, Ngf, Bdnf, Bad, Dao, Bax

Caption: Differential regulation of neurotrophin signaling pathway genes. The color of genes varies from red to yellow based on the log fold-change (logFC) of differential expression (DE) in the FB relative to the placenta (scale shown with yellow indicating low (L) expression and red indicating high (H) expression in FB relative to the placenta). Genes shown in light green do not change in expression between FB and the placenta.
